MNXR100784: Isochorismate synthase

Reaction: chorismate (MNXM337) = isochorismate (MNXM799)
Mass and charge balanced.
EC numbers: 5.4.4.2 (isochorismate synthase); 5.4.99.6 (Transferred entry: 5.4.4.2)

The same reaction in each source database:
- BiGG ICHORS (Isochorismate synthase): Isochorismate = Chorismate
- BiGG ICHORS_h (Isochorismate synthase): Isochorismate = Chorismate
- KEGG R01717 (chorismate hydroxymutase): Chorismate <=> Isochorismate
- MetaCyc ISOCHORSYN-RXN: chorismate <=> isochorismate
- Rhea 18985: chorismate = isochorismate
- SABIO-RK 1829: Chorismate = Isochorismate
- ModelSEED rxn01258 (chorismate hydroxymutase; Chorismate hydroxymutase; IsochorismateSynthase; MenF; R01717; isochorismate hydroxymutase; isochorismate mutase; isochorismate synthase; menaquinone-specific isochorismate synthase): Chorismate = Isochorismate
- ModelSEED rxn19940 (MenF; Chorismate hydroxymutase; ISOCHORSYN-RXN.d; IsochorismateSynthase; chorismate hydroxymutase; isochorismate hydroxymutase; isochorismate mutase; isochorismate synthase; menaquinone-specific isochorismate synthase): Chorismate = Isochorismate
- VMH ICHORS: chorismate => Isochorismate
